Curated chemical-gene interactions, Comparative Toxicogenomics Database
Organism: Rattus norvegicus

Interactions in context:
- the compound analog inhibits the reaction [Lipopolysaccharides results in increased expression of TNF protein] (PMID 21999461)

Compound: Naphthyridines (MeSH D009287)
